SynGO synapse annotation of GABRA5
Organism: Homo sapiens
Type: Gene Ontology causal activity model
Rationale: Electrophysiological characterisation of GABAA alpha 5 subunit overexposed in HEK cells with WC patch clamp. rule: NAS_MFCC-BP rationale: Protein has ligand-gated ion channel receptor activity and is localized in the presynaptic membrane (shown with high-resolution technique). The inference to term ligand-gated ion channel activity involved in regulation of presynaptic membrane potential (GO:0099507) is trivial and non-controversial. Pinf_CC: [P19969] SyNGO ID 1263 (PMID:16998906, EM). Experimental description: The human GABAA receptor a1, a2, a3, a4, a5, a6, b3, and g2L subunits were amplified from the ResGen human brain cDNA library (Invitrogen, Huntsville, AL, USA) by polymerase chain reaction (PCR). Full-length cDNA clones of a1 and g2L subunits were constructed with the pcDNA3.0 vector (Invitrogen) (Zhao et al., 2006), whilst full-length cDNAs of the other subunits were inserted into the BamHI-XbaI (for a2), KpnI-XbaI (for a6 and b3), or BamHI-EcoRI (for a3, a4 and a5) sites of the pcDNA3.1 vector (Invitrogen). All constructs were verified by DNA sequencing.
Gene products: GABRA5

Annotated activities:
1. ligand-gated monoatomic ion channel activity involved in regulation of presynaptic membrane potential, enabled by GABRA5 [author statement without traceable support, cell-based assay, over expression analysis, patch-clamp recording: PMID 17681556]